bromochloroacetonitrile
Homo sapiens, Comparative Toxicogenomics Database, MeSH C121970

Bromochloroacetonitrile results in increased expression of mRNA:
- GCLC, HMOX1, NFE2L2, NQO1, SRXN1 (PMID 35842135)

Bromochloroacetonitrile results in increased expression of protein:
- NFE2L2 (PMID 35842135)

Interactions in context:
- NFE2L2 protein affects the susceptibility to bromochloroacetonitrile (PMID 35842135)

Effects on cell and tissue processes:
- bromochloroacetonitrile affects cellular metabolic process, in HaCaT Cells (PMID 35842135)
- NFE2L2 protein affects the reaction [bromochloroacetonitrile results in decreased cellular metabolic process], in HaCaT Cells (PMID 35842135)
- bromochloroacetonitrile affects glutathione metabolic process, in HaCaT Cells (PMID 35842135)
- [bromochloroacetonitrile affects glutathione metabolic process] which results in increased abundance of Glutathione, in HaCaT Cells (PMID 35842135)
- bromochloroacetonitrile affects reactive oxygen species metabolic process, in HaCaT Cells, Intracellular Space (PMID 35842135)
- [bromochloroacetonitrile affects reactive oxygen species metabolic process] which affects the abundance of Reactive Oxygen Species, in HaCaT Cells, Intracellular Space (PMID 35842135)
